Rotenone
Hypophthalmichthys nobilis, Comparative Toxicogenomics Database, MeSH D012402

Rotenone results in increased expression of mRNA:
- HIF1A, HSC70, UCP2 (PMID 22447502)

Rotenone results in decreased expression of mRNA:
- CYP1A (PMID 22447502)
